Gluconeogenesis in Rhodospirillum rubrum (strain ATCC 11170 / ATH 1.1.1 / DSM 467 / LMG 4362 / NCIMB 8255 / S1)

Class: Carbohydrate biosynthesis

Member: Glucose-6-phosphate isomerase, gene pgi (Rru_A2947), UniProt Q2RQ51, EC 5.3.1.9
  alpha-D-glucose 6-phosphate = beta-D-fructose 6-phosphate [RHEA:11816]
  Location: Cytoplasm
  Evidence for the pathway: by sequence model
